# BPI
Organism: Homo sapiens
Protein name: Bactericidal permeability-increasing protein

Receptors in cell-cell communication lists:
SLAMF9 (SLAM family member 9): listed by Cellinker (via LIANA), LIANA consensus, NicheNet v2
GPC4 (Glypican-4): listed by ConnectomeDB2025; inferred from the human pair; PMID 18055828